# Antiparkinson agent
KEGG drug group DG01967

## Class
  Neuropsychiatric agent

## Members
  D00059  Levodopa (JP19/USP/INN)  <JP/US>
  Bromocriptine
  D03165  Bromocriptine (USAN/INN)
  D00780  Bromocriptine mesylate (USP); Bromocriptine mesilate (JP19)  <JP/US>
  Pergolide
  D08339  Pergolide (INN)
  D00502  Pergolide mesylate (USP); Pergolide mesilate (JAN)  <JP>
  Ropinirole
  D08489  Ropinirole (USAN/INN)
  D00784  Ropinirole hydrochloride (JAN/USP)  <JP/US>
  Pramipexole
  D05575  Pramipexole (USAN/INN)
  D00559  Pramipexole dihydrochloride (USP); Pramipexole hydrochloride hydrate (JAN)  <JP/US>
  D00987  Cabergoline (JP19/USP/INN)  <JP/US>
  Apomorphine
  D07460  Apomorphine (BAN)
  D02004  Apomorphine hydrochloride (USP); Apomorphine hydrochloride hydrate (JAN)  <JP/US>
  D05768  Rotigotine (JAN/USAN/INN)  <JP/US>
  D00558  Carbidopa (USP); Carbidopa hydrate (JP19)  <US>
  D01277  Droxidopa (JP19/USAN/INN)  <JP/US>
  D11839  Foslevodopa (JAN/USAN/INN)
  Foscarbidopa
  D12057  Foscarbidopa (USAN/INN)
  D11879  Foscarbidopa hydarate (JAN)
  COMT inhibitor
  D10293  Carbidopa, levodopa and entacapone  <JP/US>
  D00786  Tolcapone (JAN/USP/INN)  <US>
  D00781  Entacapone (JP19/USP/INN)  <JP/US>
  D10825  Opicapone (JAN/USAN/INN)  <JP/US>
  D00253  Carbidopa hydrate and levodopa  <JP/US>
  D02135  Levodopa and benserazide hydrochloride  <JP>
  Amantadine
  D07441  Amantadine (INN)
  D00777  Amantadine hydrochloride (JP19/USP)  <JP/US>
  Selegiline
  D03731  Selegiline (USAN/INN)  <US>
  D00785  Selegiline hydrochloride (JAN/USP)  <JP/US>
  Rasagiline
  D08469  Rasagiline (USAN/INN)
  D02562  Rasagiline mesylate (USAN); Rasagiline mesilate (JAN)  <JP/US>
  D10829  Rasagiline tartrate
  Safinamide
  D10158  Safinamide (USAN/INN)
  D10191  Safinamide mesylate (USAN); Safinamide mesilate (JAN)  <JP/US>
  Trihexyphenidyl
  D08638  Trihexyphenidyl (INN)
  D00787  Trihexyphenidyl hydrochloride (JP19/USP)  <JP/US>
  Biperiden
  D00779  Biperiden (JAN/USP/INN)
  D02246  Biperiden hydrochloride (JP19/USP)  <JP>
  D02247  Biperiden lactate (JAN/USP)  <JP>
  Mazaticol
  D08157  Mazaticol (INN)
  D03264  Mazaticol hydrochloride hydrate (JAN)
  Piroheptine
  D08395  Piroheptine (INN)
  D01231  Piroheptine hydrochloride (JAN)
  Xantine-type antiparkinsonian agent
  D04641  Istradefylline (JAN/USAN/INN)  <JP/US>
  D02964  Apaxifylline (USAN/INN)
